SLC16A2
Organism: Homo sapiens
Identifier: P36021
Protein name: Monocarboxylate transporter 8

Regulation collected from pathway and interaction resources:
- SERPINA7 (Thyroxine-binding globulin) acts on SLC16A2 [CellTalkDB, Cellinker, Fantom5, HPRD, Ramilowski2015, iTALK; PMID 12871948]
- AR (Androgen receptor) regulates transcription of SLC16A2 [HTRIdb; PMID 20610535]
- hsa-miR-191 targets the mRNA of SLC16A2 [miRTarBase; PMID 23505378]

Intercellular roles and location: extracellular, intracellular, plasma membrane, transmembrane